Organism: Homo sapiens
EC: 3.4.22.-
Location: Cytoplasmic
General function: Involved in calcium-dependent cysteine-type endopeptidase activity
Specific function: Calcium-regulated non-lysosomal thiol-protease
Domains: Calpain_III (PF01067), Peptidase_C2 (PF00648)

Associated metabolites:
Calcium

Gene Ontology:
Component: intracellular; cell part
Function: cation binding; calcium-dependent cysteine-type endopeptidase activity; cysteine-type endopeptidase activity; endopeptidase activity; peptidase activity, acting on l-amino acid peptides; peptidase activity; calcium ion binding; hydrolase activity; catalytic activity; binding; metal ion binding; ion binding
Process: macromolecule metabolic process; metabolic process; protein metabolic process; proteolysis

References:
PMID 14702039

Protein: Calpain-12 (gene CAPN12, UniProt Q6ZSI9, HMDBP07541, locus 19q13.2); also called CANP 12, Calcium-activated neutral proteinase 12